Organism: Homo sapiens
Source: DisGeNet, disease

Members (4):
- DNAJC21, EFL1, SBDS, SRP54

Category: Shwachman syndrome